AMP biosynthesis via de novo pathway in Dehalococcoides mccartyi (strain ATCC BAA-2100 / JCM 16839 / KCTC 5957 / BAV1)

Class: Purine metabolism

Sub-pathway: AMP from IMP
Step 1 of 2: Adenylosuccinate synthetase, gene purA (DehaBAV1_0867), UniProt A5FQS4, EC 6.3.4.4
  IMP + L-aspartate + GTP = N(6)-(1,2-dicarboxyethyl)-AMP + GDP + phosphate + 2 H(+) [RHEA:15753]
  Cofactors: Mg(2+)
  Location: Cytoplasm
  Function: Plays an important role in the de novo pathway of purine nucleotide biosynthesis. Catalyzes the first committed step in the biosynthesis of AMP from IMP.
  Evidence for the pathway: by sequence model
